Class: enzyme

Members:
1. Janus kinase 1: JAK1 (Janus kinase 1)
2. Janus kinase 2: JAK2 (Janus kinase 2)
3. Janus kinase 3: JAK3 (Janus kinase 3)
4. tyrosine kinase 2: TYK2 (tyrosine kinase 2)

Target family: Janus kinase (JakA) family